Automatic matches of the figure's words to Homo sapiens gene names (unchecked): EXO1, BRCA2, RAD52

Caption: Pathway of double-stranded break repair by homologous recombination and the factors involved. Recombination is initiated by nucleolytic processing of the DSB to generate 3′ single-stranded DNA (ssDNA) overhangs that rapidly complex with RPA. Rad51 recruitment displaces RPA leading to the formation of a helical nucleoprotein filament with ssDNA, which can search for an intact homologous template and then catalyse invasion of the ssDNA into a donor sister chromatid or homologous chromosome to form a joint molecule. The resulting joint molecule acts as a primer for DNA synthesis to extend the heteroduplex DNA, which, following further processing and resolution of the joint DNA molecules, leads to repair of the DSB and restoration of DNA integrity. BIR, break-induced replication; BRCA2, breast cancer 2; BLM–TopoIIIα, Bloom syndrome protein–topoisomerase IIIα; dHJ, double Holliday junction; DSB, double-stranded break; DSBR, DSB-repair model; Exo1, exonuclease 1; hRad51, human Rad 51; MRN, MRE11–RAD5–NBS1; MRX, Mre11–Rad50–Xrs2; MRE11, meiotic recombination 11; NBS1, Nijmegen breakage syndrome 1; Rad50, radiation sensitive 50; RPA, replication protein A; SDSA, synthesis-dependent strand annealing; Top3, Topoisomerase 3.
Paper: How to exchange your partner. Workshop on Recombination Mechanisms and the Maintenance of Genomic Stability. Andrés Aguilera, et al. EMBO Rep. 2007 Jan;8(1):28-33. PMC1796761, F1
Pathway figure: Pathway of double-stranded break repair by homologous recombination and the factors involved
